One subsystem of Koduru2022 - Lactobacillus plantarum JDM1 (BioModels MODEL2210190007), a genome-scale metabolic model of Lactiplantibacillus plantarum JDM1: 6 reactions and 15 genes.

- CDPglycerol + Undecaprenyl-diphospho-N-acetylglucosamine-N-acetylmannosamine -> CMP + H+ + Undecaprenyl-diphospho-N-acetylglucosamine-N-acetylmannosamine-glycerolphosphate in the cytosol. CDP-glycerol glycerophosphotransferase (EC 2.7.8.12), encoded by COBRAProtein115.
- sn-Glycerol 3-phosphate + 15 H2O + 0.015 pgp_LME -> 0.015 dag_LME + glycp_16 in the cytosol. LTA lump reaction (EC 2.7.8.18), encoded by COBRAProtein437 or COBRAProtein813.
- 0.01 dag_LME + 2 UDPglucose -> 0.01 Diglucosyl-diacylglycerol + 2 H+ + 2 UDP in the cytosol. 1,2-diacylglycerol 3-glucosyltransferase (LPL specific) (EC 2.4.1.157), encoded by COBRAProtein198 and COBRAProtein199.
- 0.01 Diglucosyl-diacylglycerol + 0.25 Phospatidylglycerol (LPL specific) -> 0.01 lipoteichoic acid (n=25, LPL specific) + 0.25 dag_LME in the cytosol. Lipoteichoic acid synthase (LPL specific) (EC 2.7.8.20), encoded by COBRAProtein437.
- 0.01 lipoteichoic acid (n=25, LPL specific) + 25 D-Alanine + 25 ATP -> 0.01 Lipoteichoic acid (n=25) with 100% D-Ala substitutions (LPL specific) + 25 ADP + 25 Phosphate in the cytosol. D-Alanine lipoteichoic acid ligase (EC 6.3.2.16), encoded by (COBRAProtein207 and COBRAProtein206 and COBRAProtein205 and COBRAProtein204) or (COBRAProtein207 and COBRAProtein206 and COBRAProtein203 and COBRAProtein204).
- 0.01 lipoteichoic acid (n=25, LPL specific) + 25 UDPglucose -> 0.01 Lipoteichoic acid (n=25 with glucose residues, LPL specific) + 25 H+ + 25 UDP in the cytosol. Glucose lipoteichoic acid ligase, encoded by COBRAProtein340 or COBRAProtein341 or COBRAProtein342 or COBRAProtein339 or COBRAProtein338.

Subsystem: Lipoteichoic acid biosynthesis